Text mining of the figure suggests these Homo sapiens genes: IL10, IL1B, IFNB1, IFNA1, IL1RN, IL1A, MYD88, NFKB1, IRF6

Caption: Schematic representation of the proposed molecular events that are affected by Ad-IRF3 in microglia. Ad-IRF3, through suppression of "M1-like" gene expression and over-expression of "M2-like" gene (IFNβ, IL-10 and IL-1ra) expression in microglia, can suppress proinflammatory cytokine cascades that are implicated in neurodegeneration. pAkt plays a major role in regulating microglial inflammatory gene expression. In Ad-IRF3-transduced microglia, a positive feedback mechanism between pAkt and pIRF3 could induce a state that is dominated by the "M2-like" cytokines. See text for details.
Paper: Interferon regulatory factor 3 plays an anti-inflammatory role in microglia by activating the PI3K/Akt pathway. Leonid Tarassishin, et al. J Neuroinflammation. 2011;8:187-187. PMC3259120, Figure 10
Pathway figure: The proposed molecular events that are affected by Ad-IRF3 in microglia
